Organism: Escherichia coli
Category: Metabolite Pathway / Metabolic

## Summary
Ethylene glycol, or 1,2-ethanediol, is used to produce substances such as plastics, solvents, surfactants, explosives and cosmetics. Many of these are discarded into waste treatment and landfills. Both aerobic and anaerobic microorganisms can degrade ethylene glycol. While ethylene glycol cannot be used as a carbon source by wild-type E.coli, it can be utilized by isolated mutant strains. These strains contain two regulatory mutations: a mutation that increases propanediol oxidoreductase levels which functions to metabolize propanediol, and increased activity of Glycolaldehyde dehydrogenase to produce glycolate from glycolaldehyde.

## Proteins
Lactaldehyde dehydrogenase (aldA, P25553); Lactaldehyde reductase (fucO, P0A9S1)

## Metabolites
Ethylene glycol; Glycolaldehyde; Glycolic acid; Hydrogen Ion; NAD; NADH; Water

## Reactions and transport
1. NAD + Ethylene glycol <=> NADH + Glycolaldehyde + Hydrogen Ion; catalysed by L-1,2-propanediol oxidoreductase (fucO)
2. Water + Glycolaldehyde + NAD => NADH + Glycolic acid + 2 Hydrogen Ion; catalysed by aldehyde dehydrogenase A, NAD-linked (aldA)

## Linked pathways
D-Arabinose Degradation I (SMP0002052) via Glycolaldehyde; Glycolate and Glyoxylate Degradation (SMP0000847) via Glycolic acid

## References
PMID 6336729, PMID 6614903, PMID 2661535, PMID 2553671, PMID 2664711, PMID 1917845, PMID 9097039, PMID 9278503

Pathway: Ethylene Glycol Degradation (SMP0002105, PW002093)